Curated chemical-gene interactions, Comparative Toxicogenomics Database
Organism: organism not stated

Effects on cell and tissue processes:
- the compound results in decreased viral life cycle (PMID 21128666)

Compound: 6-phosphonylmethoxyethoxy-2,4-diaminopyrimidine (MeSH C586406)
